Organism: Homo sapiens
Source: UniProt family, family

Members (7):
SFN, YWHAB, YWHAE, YWHAG, YWHAH, YWHAQ, YWHAZ

Category: 14-3-3